Regulon: rel regulon
Species: Corynebacterium glutamicum ATCC 13032
Database: CoryneRegNet 7
Regulator gene: cg1861

Activated targets (7):
Operon starting at cg0876
  - sigH (cg0876): predicted
  - cg0877: predicted
- sigE (cg1271): predicted
- cg1272: predicted
- sigB (cg2102): predicted, PMID 16961923
- lexA (cg2114): predicted, PMID 16961923
- sigM (cg3420): predicted

Repressed targets (1):
- cg2942: predicted, PMID 16961923
